MNXR158581: HMR 2709

Reaction: (R)-carnitine (MNXM1105737) [side 1] + Docosenoylcarnitine(11) (MNXM744575) [side 2] = (R)-carnitine (MNXM1105737) [side 2] + Docosenoylcarnitine(11) (MNXM744575) [side 1]
Mass and charge balanced. Transport between compartments.
Compounds:
- (R)-carnitine (MNXM1105737; chebi:16347), C7H15NO3, charge 0, SMILES C[N+](C)(C)C[C@H](O)CC(=O)[O-]
- Docosenoylcarnitine(11) (MNXM744575; biggM:M01726), C29H55NO4, charge 0, SMILES CCCCCCCCCC/C=C\CCCCCCCCCC(=O)OC(CC(=O)[O-])C[N+](C)(C)C

The same reaction in each source database:
- BiGG HMR_2709 (HMR 2709): L-Carnitine [mitochondrion] + Docosenoylcarnitine(11) [cytosol] = L-Carnitine [cytosol] + Docosenoylcarnitine(11) [mitochondrion]
